EC 2.1.1.226: 23S rRNA (cytidine1920-2'-O)-methyltransferase (BRENDA)
Reaction: S-adenosyl-L-methionine + cytidine1920 in 23S rRNA = S-adenosyl-L-homocysteine + 2'-O-methylcytidine1920 in 23S rRNA
Class: Transferases > Transferring one-carbon groups > Methyltransferases
Synonyms: 2'-O-methyltransferase, TlyA, TlyAI, TlyAII

Protein:
- Mycobacterium tuberculosis [Maus 2005, Johansen 2006]
- tlyA (P9WJ63); Mycobacterium tuberculosis, Mycobacterium tuberculosis H37Rv [Freihofer 2016]
- tlyA (P9WJ63) (gene tlyA); Mycobacterium tuberculosis, Mycobacterium tuberculosis H37Rv [Monshupanee 2013]
- tlyA (Q0PAS9) (serotype O:2); Campylobacter jejuni subsp. jejuni, Campylobacter jejuni subsp. jejuni ATCC 700819, Campylobacter jejuni subsp. jejuni NCTC 11168 [Salamaszynska-Guz 2018]

Natural substrates and products:
- the 2'-O-methyltransferase TlyA from Mycobacterium tuberculosis methylates both nucleotide C1409 of 16S rRNA, EC 2.1.1.227, and C1920 of 23S rRNA; Mycobacterium tuberculosis, Mycobacterium tuberculosis H37Rv [Monshupanee 2013]
- S-adenosyl-L-methionine + cytidine1920 in 23S rRNA -> S-adenosyl-L-homocysteine + 2'-O-methylcytidine1920 in 23S rRNA; Mycobacterium tuberculosis, Mycobacterium tuberculosis H37Rv, Campylobacter jejuni subsp. jejuni, Campylobacter jejuni subsp. jejuni NCTC 11168, Campylobacter jejuni subsp. jejuni ATCC 700819 [Johansen 2006, Monshupanee 2013, Salamaszynska-Guz 2018, Freihofer 2016]

Substrates and products:
- 50S rRNA is used as substrate in activity assays. Mass spectrometric analyses of Campylobacter jejuni 23S rRNA; Campylobacter jejuni subsp. jejuni, Campylobacter jejuni subsp. jejuni NCTC 11168, Campylobacter jejuni subsp. jejuni ATCC 700819 [Salamaszynska-Guz 2018]
- the bifunctional enzyme exhibits the activities of EC 2.1.1.226 and EC 2.1.1.227; Mycobacterium tuberculosis, Mycobacterium tuberculosis H37Rv [Freihofer 2016]
- the purified recombinant enzyme TlyA efficiently 2'-O-methylates C1920 in vitro at a molar enzyme to substrate ratio of 1:10; Mycobacterium tuberculosis, Mycobacterium tuberculosis H37Rv [Monshupanee 2013]
- S-adenosyl-L-methionine + cytidine1920 in 23S rRNA -> S-adenosyl-L-homocysteine + 2'-O-methylcytidine1920 in 23S rRNA (the bifunctional enzyme modifies nucleotide C1409 in helix 44 of 16S rRNA and nucleotide C1920 in helix 69 of 23S rRNA; product: the exact position of the methyl group in the wild-type rRNAs is verified by MALDI quadrupole-TOF tandem MS analysis); Mycobacterium tuberculosis [Johansen 2006]

Cofactors:
- S-adenosyl-L-methionine; Mycobacterium tuberculosis, Campylobacter jejuni subsp. jejuni [Monshupanee 2013, Salamaszynska-Guz 2018, Freihofer 2016]

KM:
- kinetic analysis; Campylobacter jejuni subsp. jejuni [Salamaszynska-Guz 2018]

Function:
- mechanism of Cj0588 action, overview. Homology modelling of the tertiary structure of the Cj0588 catalytic domain using Mycobacterium tuberculosis TlyA structure (PDB ID 5EOV) as a template. The HhaI methyltransferase structure (PDB ID 2HMY) is used to superimpose the AdoMet cofactor. Three-dimensional modeling of the catalytic domain of Cj0588 reveals a structure typical for 2'-O-methyltransferases with a seven-stranded beta-sheet between five alpha-helix layers and four residues K80, D162, K188 and E245 that comprise the catalytic center; Campylobacter jejuni subsp. jejuni [Salamaszynska-Guz 2018]
- the S4-type RNA recognition domain (residues 5-64), S-adenosyl-methionine binding domain (residues 84-153), SAM-interacting residues (residues 90-94), and four catalytic residues (K69-D154-K182-E238) are conserved in 2'-O-methyltrasferases TlyA; Mycobacterium tuberculosis [Monshupanee 2013]
- malfunction (deletion of the cj0588 gene in Campylobacter jejuni or substitution with alanine of K80, D162, or K188 in the catalytic center of the enzyme cause complete loss of 2'-O-methylation activity. Campylobacter jejuni strains expressing catalytically inactive versions of Cj0588 have the same phenotype as cj0588-null mutants, and show altered tolerance to capreomycin due to perturbed ribosomal subunit association, reduced motility and impaired ability to form biofilms. These functions are reestablished when methyltransferase activity is restored); Campylobacter jejuni subsp. jejuni [Salamaszynska-Guz 2018]
- malfunction (disruption of the tlyA ORF can confer capreomycin resistance); Mycobacterium tuberculosis [Maus 2005]
- malfunction (loss-of-function mutations in rRNA methylase TlyA or point mutations in 16S rRNA, in particular the A1408G mutation. Both of these alterations result in resistance by reducing drug binding to the ribosome. Alterations of tlyA gene expression affect both antibiotic drug susceptibility and fitness cost of drug resistance. In particular, the common resistance mutation A1408G is accompanied by a physiological change that involves increased expression of the tlyA gene. This gene encodes an enzyme that methylates neighboring 16S rRNA position C1409, and as a result of increased TlyA expression the fitness cost of the A1408G mutation is significantly reduced); Mycobacterium tuberculosis [Freihofer 2016]
- malfunction (the bifunctional enzyme modifies nucleotide C1409 in helix 44 of 16S rRNA and nucleotide C1920 in helix 69 of 23S rRNA. Loss of these rRNA methylations confers resistance to capreomycin and viomycin); Mycobacterium tuberculosis [Johansen 2006]
- metabolism (antibiotic resistance mechanisms frequently confer a fitness cost, and these costs can be genetically ameliorated by intra- or extragenic second-site mutations, often without loss of resistance. Another mechanism by which the fitness cost of antibiotic resistance can be reduced is via a regulatory response where the deleterious effect of the resistance mechanism is lowered by a physiological alteration that buffers the mutational effect. In mycobacteria, resistance to the clinically used tuberactinomycin antibiotic capreomycin involves loss-of-function mutations in rRNA methylase TlyA or point mutations in 16S rRNA, in particular the A1408G mutation. Both of these alterations result in resistance by reducing drug binding to the ribosome. In mycobacteria, this nonmutational mechanism (i.e. gene regulatory) can restore fitness to genetically resistant bacteria. Incubation with capreomycin during bacterial growth resulted in a reduced post-transcriptional modification of rRNA at TlyA-dependent sites (1409 in 16S and 1920 in 23S), cf. EC 2.1.1.226); Mycobacterium tuberculosis [Freihofer 2016]
- physiological function (TlyA methylase modifies the rRNA position 1409, reducing the cost of the A1408G mutation while concomitantly also reducing the antibiotic resistance level, e.g. against capreomycin and viomycin. In response to capreomycin, cells downregulate TlyA-mediated methylation of 16S and 23S rRNA resulting in decreased drug susceptibility. Increased TlyA expression reduces resistance in the A1408G mutant and concomitantly increases fitness); Mycobacterium tuberculosis [Freihofer 2016]
- physiological function (bacterial 2'-O-methyltransferase TlyA methylates either both nucleotide C1409 of 16S rRNA and C1920 of 23S rRNA. Both ribosomal methylations increase bacterial susceptibility to ribosome targeting antibiotics capreomycin and viomycin. The enzyme also function as a hemolysin, but increased bacterial hemolytic function is not likely a consequence of TlyA-mediated methylations of the ribosome); Mycobacterium tuberculosis [Monshupanee 2013]
- physiological function (the enzyme TlyA is an rRNA 2'-O-methyltransferase associated with resistance to cyclic peptide antibiotics such as capreomycin. The bacterial pathogen Campylobacter jejuni possesses the TlyA homologue Cj0588, which contributes to virulence, and is a type I homologue of TlyA that 2'-O-methylates 23S rRNA nucleotide C1920. The contribution of Cj0588 to virulence is a consequence of the enzyme's ability to methylate its rRNA); Campylobacter jejuni subsp. jejuni [Salamaszynska-Guz 2018]

Expression:
- down-regulated (in response to capreomycin, cells downregulate TlyA-mediated methylation of 16S and 23S (cf. EC 2.1.1.226) rRNA resulting in decreased drug susceptibility. Incubation with capreomycin during bacterial growth results in a reduced post-transcriptional modification of rRNA at TlyA-dependent sites (1409 in 16S and 1920 in 23S)); Mycobacterium tuberculosis [Freihofer 2016]
- up-regulated (the common resistance mutation A1408G is accompanied by a physiological change that involves increased expression of the tlyA gene); Mycobacterium tuberculosis [Freihofer 2016]

Localisation:
- ribosome; Mycobacterium tuberculosis [Freihofer 2016]

Source tissue:
- polysome profiles; Campylobacter jejuni subsp. jejuni [Salamaszynska-Guz 2018]

Variants:
- generation of a tlyA deletion mutant; Mycobacterium tuberculosis [Freihofer 2016]
- generation of an inactive Cj0588 deletion mutant. The Campylobacter jejuni 4051cj0588 null-mutant is complemented in trans with plasmid-encoded versions of the cj0588 gene. Inactivation of Cj0588 hinders Campylobacter jejuni motility and impairs biofilm formation, phenotype, overview; Campylobacter jejuni subsp. jejuni [Salamaszynska-Guz 2018]
- D162A (site-directed mutagenesis, inactive enzyme due to impaired rRNA binding, SAM binding is similar to wild-type); Campylobacter jejuni subsp. jejuni [Salamaszynska-Guz 2018]
- K188A (site-directed mutagenesis, inactive enzyme due to impaired rRNA binding, SAM binding is similar to wild-type); Campylobacter jejuni subsp. jejuni [Salamaszynska-Guz 2018]
- K80A (site-directed mutagenesis, inactive enzyme due to impaired rRNA binding, SAM binding is similar to wild-type); Campylobacter jejuni subsp. jejuni [Salamaszynska-Guz 2018]

pH optimum:
- 7.5 (assay at); Campylobacter jejuni subsp. jejuni [Salamaszynska-Guz 2018]

Temperature optimum:
- 37 °C (assay at); Campylobacter jejuni subsp. jejuni [Salamaszynska-Guz 2018]

Cloning:
- expression of recombinant tlyA in Escherichia coli markedly increases susceptibility to the drugs capreomycin and viomycin; Mycobacterium tuberculosis [Johansen 2006]
- gene tlyA, recombinant expression of C-terminally His-tagged enzyme in Escherichia coli; Mycobacterium tuberculosis [Monshupanee 2013]
- gene tlyA, sequence comparisons, recombinant expression of His-tagged enzyme in Escherichia coli strain BL21(DE3); Campylobacter jejuni subsp. jejuni [Salamaszynska-Guz 2018]

Purification:
- recombinant C-terminally His-tagged enzyme from Escherichia coli; Mycobacterium tuberculosis [Monshupanee 2013]
- recombinant His-tagged enzyme from Escherichia coli strain BL21(DE3) by nickel affinity chromatography; Campylobacter jejuni subsp. jejuni [Salamaszynska-Guz 2018]

Names used:
- see also EC 2.1.1.227; Mycobacterium tuberculosis [Freihofer 2016]
- 2'-O-methyltransferase; Mycobacterium tuberculosis [Monshupanee 2013]
- Cj0588; Campylobacter jejuni subsp. jejuni [Salamaszynska-Guz 2018]
- rRNA 2'-O-methyltransferase; Campylobacter jejuni subsp. jejuni [Salamaszynska-Guz 2018]
- rRNA methylase; Mycobacterium tuberculosis [Freihofer 2016]
- rRNA methylase TlyA; Mycobacterium tuberculosis [Freihofer 2016]
- TlyA; Mycobacterium tuberculosis, Campylobacter jejuni subsp. jejuni [Maus 2005, Johansen 2006, Monshupanee 2013, Salamaszynska-Guz 2018, Freihofer 2016]

References:
[Maus 2005] Maus, C.E.; Plikaytis, B.B.; Shinnick, T.M. Mutation of tlyA confers capreomycin resistance in Mycobacterium tuberculosis (2005), Antimicrob. Agents Chemother., 49, 571-577.
[Johansen 2006] Johansen, S.K.; Maus, C.E.; Plikaytis, B.B.; Douthwaite, S. Capreomycin binds across the ribosomal subunit interface using tlyA-encoded 2'-O-methylations in 16S and 23S rRNAs (2006), Mol. Cell, 23, 173-182.
[Monshupanee 2013] Monshupanee, T. Increased bacterial hemolytic activity is conferred by expression of TlyA methyltransferase but not by its 2'-O-methylation of the ribosome (2013), Curr. Microbiol., 67, 61-68.
[Salamaszynska-Guz 2018] Salamaszynska-Guz, A.; Rose, S.; Lykkebo, C.; Taciak, B.; Bacal, P.; Uspienski, T.; Douthwaite, S. Biofilm formation and motility are promoted by Cj0588-directed methylation of rRNA in Campylobacter jejuni (2018), Front. Cell. Infect. Microbiol., 7, 533 .
[Freihofer 2016] Freihofer, P.; Akbergenov, R.; Teo, Y.; Juskeviciene, R.; Andersson, D.; Boettger, E. Nonmutational compensation of the fitness cost of antibiotic resistance in mycobacteria by overexpression of tlyA rRNA methylase (2016), RNA, 22, 1836-1843 .